Relations of Homo sapiens acceptor in HumanCyc, through Pathway Commons
Pathway Commons derived these pairs by rule from the database's reactions. Any PMIDs belong to those reactions, and may not test the pair.

acceptor is produced from 4-Imidazolone-5-propanoate(1-); L-selenocysteine zwitterion; S-adenosyl-L-methionine zwitterion; S-sulfanylglutathionate(1-); cholesterol; prostaglandin G1(1-); prostaglandin G2(1-).
acceptor is used to produce (24E)-3alpha,7alpha,12alpha-trihydroxy-5beta-cholest-24-en-26-oyl-CoA(4-); (24E)-3alpha,7alpha-dihydroxy-5beta-cholest-24-en-26-oyl-CoA(4-); (24R,25R)-3alpha,7alpha,12alpha,24-tetrahydroxy-5beta-cholestan-26-oyl-CoA(4-); 2-oxoglutarate(2-); 3-oxo-Delta(4) steroid; all-trans-retinol; carboxylic acid anion; ferroheme a; glyoxylate.
acceptor reacts with (25R)-3alpha,7alpha,12alpha-trihydroxy-5beta-cholestan-26-oyl-CoA(4-); (25S)-3alpha,7alpha,12alpha-trihydroxy-5beta-cholestan-26-oyl-CoA(4-); (25S)-3alpha,7alpha-Dihydroxy-5beta-cholestanoyl-CoA; (R)-2-hydroxyglutarate(2-); (S)-2-hydroxyglutarate(2-); 3-oxo-5beta-steroid; aldehyde; all-trans-13,14-dihydroretinol; glycolate; taurine zwitterion.